Parageobacillus thermoglucosidasius NCIMB 11955 genome-scale model (BioModels BIOMD0000001084): 00460 - Cyanoamino acid metabolism
Organism: Parageobacillus thermoglucosidasius
5 reactions and 5 genes.

reaction | equation | compartment | EC | gene rule | PMID
5,10-Methylenetetrahydrofolate:glycine hydroxymethyltransferase | L-Serine + Tetrahydrofolate ⇌ Water + 5,10-Methylenetetrahydrofolate + Glycine | cytosol | 2.1.2.1 | RTMO1234 | -
1,4-beta-D-Glucan glucohydrolase | cellulose + 2 C00001 → 2 C00029 | extracellular space | 3.2.1.21 | RTMO01764 | -
cellobiose glucohydrolase | Cellobiose + Water → 2 D-Glucose | cytosol | 3.2.1.21 | RTMO01764 | -
L-aspartate:ammonia ligase (AMP-forming) | Ammonium + ATP + L-Aspartate → Pyrophosphate + L-Asparagine + AMP + H+ | cytosol | 6.3.1.1, 6.3.5.4 | RTMO02982 or RTMO05051 | -
L-Asparagine amidohydrolase | Water + L-Asparagine → Ammonium + L-Aspartate | cytosol | 3.5.1.38, 3.5.5.4, 3.5.1.1 | RTMO04284 | -